N-alpha-benzoyl-N5-(2-chloro-1-iminoethyl)-L-ornithine amide
Mus musculus, Comparative Toxicogenomics Database, MeSH C558727

Effects on cell and tissue processes:
- N-alpha-benzoyl-N5-(2-chloro-1-iminoethyl)-L-ornithine amide inhibits the reaction [Bongkrekic Acid results in increased positive regulation of neutrophil degranulation], in Neutrophils (PMID 34019862)
- N-alpha-benzoyl-N5-(2-chloro-1-iminoethyl)-L-ornithine amide inhibits the reaction [[Bongkrekic Acid results in increased positive regulation of neutrophil degranulation] which results in increased positive regulation of neutrophil mediated cytotoxicity], in Neutrophils (PMID 34019862)
